Category: Myeloid cell lines
Organism: Homo sapiens
Source: UniProt tissue, tissue

Members (4):
- BANK1, SLC7A5P1, SLC7A5P2, TXK